Ligand: Angptl2
Organism: Mus musculus
Protein name: Angiopoietin-related protein 2

Receptors in cell-cell communication lists:
Tie1 (Tyrosine-protein kinase receptor Tie-1): listed by Cain 2020, LIANA mouse consensus, OmniPath ligrecextra, Skelly 2018; PMID 32196115
Itga5+Itgb1: listed by CellChatDB v2, LIANA mouse consensus; ANGPTL signalling; secreted signaling; PMID 24478758
Pirb (Paired immunoglobulin-like receptor B): listed by CellChatDB v2, LIANA mouse consensus; ANGPTL signalling; secreted signaling; PMID 24478758
Tlr4 (Toll-like receptor 4): listed by CellChatDB v2, LIANA mouse consensus; ANGPTL signalling; secreted signaling; PMID 24478758
B1AWS8: listed by OmniPath ligrecextra
Itga5 (Integrin alpha-5): listed by ConnectomeDB2025; PMID 29074299
Itgb1 (Integrin beta-1): listed by ConnectomeDB2025; PMID 29074299
Mcam (Cell surface glycoprotein MUC18): listed by ConnectomeDB2025; PMID 33747748